# (13E)-Labda-7,13-dien-15-yl diphosphate
KEGG compound C21727
Also called: (13E)-Labda-7,13-dienyl diphosphate

Properties
- Formula: C20H36O7P2
- Exact mass: 450.1936
- Mol weight: 450.4432

Reactions
- (13E)-Labda-7,13-dien-15-yl diphosphate <=> Labda-7,13(16),14-triene + Diphosphate (R11859, EC 4.2.3.192)
- Geranylgeranyl diphosphate <=> (13E)-Labda-7,13-dien-15-yl diphosphate (R11871, EC 5.5.1.30)

Classification
- Lipids > PR  Prenol lipids > PR01 Isoprenoids > PR0104 C20 isoprenoids (diterpenes) > PR010403 Labdane and halimane diterpenoids

Cross-references
- PubChem: 350078304
